A biochemical reaction

Equation:
Dihydrochelirubine + NADP+ <=> Chelirubine + NADPH + H+

Compounds:
* NADPH (C00005, C21H30N7O17P3)
* NADP+ (C00006, C21H29N7O17P3)
* H+ (C00080, H)
* Dihydrochelirubine (C05194, C21H17NO5)
* Chelirubine (C06327, C21H16NO5)

Substrate-product pairs:
* NADPH / NADP+ (RC00001)
* Dihydrochelirubine / Chelirubine (RC01204)

This reaction is dihydrochelirubine:NADP+ oxidoreductase.
KEGG reaction R10801

Enzymes:
* sanguinarine reductase (EC 1.3.1.107)

Cross-references:
* RHEA: 41671
